Relations between molecules in a Homo sapiens pathway from HumanCyc.
The pairs below are inferred automatically from reactions and complexes. Any citations are for those, not for the pair itself.

CDA catalyses a step that precedes the step catalysed by UCK1, UCK2 [PMID 7923172, 8001985, 8422236, 8812458, 11306702, 12199906 and 2 more]; UCKL1 [PMID 7923172].
Each of UCK1, UCK2 catalyses a step that precedes the step catalysed by UCKL1 [PMID 11306702].
uridine is consumed under control of UCK1, UCK2 [PMID 195585, 8812458, 11306702, 12199906, 14609716, 15130468]; UCKL1 [PMID 195585, 11306702, 12199906, 14609716, 15130468].
cytidine is consumed under control of CDA [PMID 7923172, 8001985, 8422236, 14744791, 15087440, 15689149].
uridine is used to produce uridine 5'-monophosphate(2-) [PMID 64250, 195585, 8812458, 9923963, 11306702, 11494055 and 3 more].
cytidine is used to produce ammonium, uridine [PMID 7923172, 8001985, 8422236, 14744791, 15087440, 15689149]; cytidine 5'-monophosphate(2-) [PMID 195585, 1406603, 1996353, 2539852, 2542307, 2548513 and 9 more].
CDA controls production of ammonium, uridine [PMID 7923172, 8001985, 8422236, 14744791, 15087440, 15689149].
Each of UCK1, UCK2 controls production of uridine 5'-monophosphate(2-) [PMID 195585, 8812458, 11306702, 12199906, 14609716, 15130468].
UCKL1 controls production of uridine 5'-monophosphate(2-) [PMID 195585, 11306702, 12199906, 14609716, 15130468].

Genes (4): CDA, UCK1, UCK2, UCKL1
Small molecules (5): ammonium; cytidine; cytidine 5'-monophosphate(2-); uridine; uridine 5'-monophosphate(2-)

Pathway: pyrimidine ribonucleosides salvage I